MNXR198519: Uracil phosphoribosyltransferase

Reaction: 5-phospho-alpha-D-ribose 1-diphosphate + uracil = UMP + diphosphate
Mass and charge balanced.
Compounds:
- 5-phospho-alpha-D-ribose 1-diphosphate (MNXM1104453; chebi:58017), C5H8O14P3, charge -5, SMILES O=P([O-])([O-])OC[C@H]1O[C@H](OP(=O)([O-])OP(=O)([O-])[O-])[C@H](O)[C@@H]1O
- uracil (MNXM1368456; chebi:17568), C4H4N2O2, charge 0, SMILES O=C1C=CNC(=O)N1
- UMP (MNXM1104823; chebi:57865), C9H11N2O9P, charge -2, SMILES O=C1C=CN([C@@H]2O[C@H](COP(=O)([O-])[O-])[C@@H](O)[C@H]2O)C(=O)N1
- diphosphate (MNXM11; chebi:33019), HO7P2, charge -3, SMILES [H]OP(=O)([O-])OP(=O)([O-])[O-]
EC numbers: 2.4.2.10 (orotate phosphoribosyltransferase); 2.4.2.9 (uracil phosphoribosyltransferase)

The same reaction in each source database:
- BiGG UPPRT (Uracil phosphoribosyltransferase): Diphosphate + UMP C9H11N2O9P = 5-Phospho-alpha-D-ribose 1-diphosphate + Uracil
- KEGG R00966 (UMP:diphosphate phospho-alpha-D-ribosyltransferase): UMP + Diphosphate <=> Uracil + 5-Phospho-alpha-D-ribose 1-diphosphate
- MetaCyc URACIL-PRIBOSYLTRANS-RXN: diphosphate + UMP <= 5-phospho-alpha-D-ribose 1-diphosphate + uracil
- Rhea 13017: UMP + diphosphate = 5-phospho-alpha-D-ribose 1-diphosphate + uracil
- SABIO-RK 10227: Uracil + 5-Phospho-alpha-D-ribose 1-diphosphate = Diphosphate + Uridine 5'-phosphate
- SABIO-RK 86: Diphosphate + UMP = Uracil + 5-Phospho-alpha-D-ribose 1-diphosphate
- VMH HMR_4343: uracil + 5-Phospho-alpha-D-ribose 1-diphosphate => Diphosphate + UMP
- VMH UPPRT: 5-Phospho-alpha-D-ribose 1-diphosphate + uracil => Diphosphate + UMP
